RHEA:39879: a 2-acylglycerol + a 1,2-diacyl-sn-glycero-3-phosphoethanolamine = a 2,3-diacyl-sn-glycerol + a 1-acyl-sn-glycero-3-phosphoethanolamine

Participants:
- a 2-acylglycerol [2-monoglyceride]: CHEBI:17389; formula C4H7O4R, charge 0; SMILES [1*]C(=O)OC(CO)CO
- a 1,2-diacyl-sn-glycero-3-phosphoethanolamine [1,2-diacyl-sn-glycero-3-phosphoethanolamine zwitterion]: CHEBI:64612; formula C7H12NO8PR2, charge 0; SMILES [1*]C(=O)OC[C@H](COP(=O)([O-])OCC[NH3+])OC([2*])=O
- a 2,3-diacyl-sn-glycerol [2,3-diacyl-sn-glycerol]: CHEBI:75524; formula C5H6O5R2, charge 0; SMILES [1*]C(=O)OC[C@@H](CO)OC([2*])=O
- a 1-acyl-sn-glycero-3-phosphoethanolamine [1-acyl-sn-glycero-3-phosphoethanolamine zwitterion]: CHEBI:64381; formula C6H13NO7PR, charge 0; SMILES [1*]C(=O)OC[C@@H](O)COP(=O)([O-])OCC[NH3+]
Reaction SMILES (left to right): [1*]C(=O)OC(CO)CO.[1*]C(=O)OC[C@H](COP(=O)([O-])OCC[NH3+])OC([2*])=O>>[1*]C(=O)OC[C@@H](CO)OC([2*])=O.[1*]C(=O)OC[C@@H](O)COP(=O)([O-])OCC[NH3+]
Status: approved, chemically balanced.
